Text mining of the figure suggests these Homo sapiens genes: HTR1D, NGF, MTOR

Caption: Mechanisms of the effect of neuroinvasion on immune tolerance in NSCLC NGF released from NSCLC cells induces neuronal cell differentiation and axonogenesis in the tumor microenvironment (TME). Owing to the innervation in the TME, nerve fibers release neurotransmitter 5-HT, which binds to the HTR1D receptor on the surface of NSCLC cells, activates the PI3K/Akt/mTOR pathway, enhances the Warburg effect in NSCLC cells, and induces tumor immunosuppression. Relieving tumor metabolic reprogramming-induced immunosuppression can synergistically enhance the efficacy of PD-1 monotherapy
Paper: Mechanisms of neural infiltration-mediated tumor metabolic reprogramming impacting immunotherapy efficacy in non-small cell lung cancer. Yuanyuan Zheng, et al. J Exp Clin Cancer Res. 2024;43(NA). PMC11465581, F8
Pathway figure: The effect of neuroinvasion on immune tolerance in NSCLC NGF released from NSCLC cells induces neuronal cell differentiation and axonogenesis in the tumor microenvironment (TME)
